EC 1.6.5.7: 2-hydroxy-1,4-benzoquinone reductase

Reaction catalysed:
- 2-hydroxy-1,4-benzoquinone + NADH + 2 H(+) = benzene-1,2,4-triol + NAD(+)
Other names: hydroxybenzoquinone reductase
Comments:
- The enzyme differs in substrate speificity from other quinone reductases.
- The enzyme in Burkholderia cepacia is inducible by 2,4,5-trichlorophenoxyacetate.
Class: Oxidoreductases (EC 1.-.-.-) > Acting on NADH or NADPH (EC 1.6.-.-) > With a quinone or similar compound as acceptor (EC 1.6.5.-)
Rhea reactions: 2-hydroxy-1,4-benzoquinone + NADH + 2 H(+) = benzene-1,2,4-triol + NAD(+) (RHEA:12428)
Cofactors recorded on its proteins: FMN (1)

Swiss-Prot proteins (1 in 1 organisms):
- Burkholderia sp: D3KVM6
